Organism: Escherichia coli O139:H28 (strain E24377A / ETEC)

Sub-pathway: L-seryl-tRNA(Sec) from L-serine and tRNA(Sec)
Step 1 of 1: Serine--tRNA ligase, gene serS (EcE24377A_0968), UniProt A7ZJW2, EC 6.1.1.11
  tRNA(Ser) + L-serine + ATP = L-seryl-tRNA(Ser) + AMP + diphosphate + H(+) [RHEA:12292]
  tRNA(Sec) + L-serine + ATP = L-seryl-tRNA(Sec) + AMP + diphosphate + H(+) [RHEA:42580]
  Location: Cytoplasm
  Function: Catalyzes the attachment of serine to tRNA(Ser). Is also able to aminoacylate tRNA(Sec) with serine, to form the misacylated tRNA L-seryl-tRNA(Sec), which will be further converted into selenocysteinyl-tRNA(Sec).
  Evidence for the pathway: by sequence model

Sub-pathway: selenocysteinyl-tRNA(Sec) from L-seryl-tRNA(Sec) (bacterial route)
Step 1 of 1: L-seryl-tRNA(Sec) selenium transferase, gene selA (EcE24377A_4089), UniProt A7ZTD9, EC 2.9.1.1
  L-seryl-tRNA(Sec) + selenophosphate + H(+) = L-selenocysteinyl-tRNA(Sec) + phosphate [RHEA:22728]
  Cofactors: pyridoxal 5'-phosphate
  Location: Cytoplasm
  Evidence for the pathway: by sequence model

Pathway: selenocysteinyl-tRNA(Sec) biosynthesis (aminoacyl-trna biosynthesis) in Escherichia coli O139:H28 (strain E24377A / ETEC).
